N7-(2,3,4-trihydroxybut-1-yl)-guanine
Mus musculus, Comparative Toxicogenomics Database, MeSH C000588518

Effects on cell and tissue processes:
- [1,3-butadiene results in increased DNA modification] which results in increased abundance of N7-(2,3,4-trihydroxybut-1-yl)-guanine, in Lung (PMID 29038090, 30990016)
- [1,3-butadiene results in increased DNA modification] which results in increased abundance of N7-(2,3,4-trihydroxybut-1-yl)-guanine, in Liver (PMID 30990016)
- [1,3-butadiene results in increased DNA modification] which results in increased abundance of N7-(2,3,4-trihydroxybut-1-yl)-guanine, in Kidney (PMID 30990016)
